Caption: A simplified metabolic flux map depicting net metabolic fluxes in untreated HUVECs. All numbers are given in nmol/cells/hr. Carbon sources in the final model are indicated in light blue boxes. To simplify PPP pathway visualization, only the unique metabolites formed in each reaction are depicted along with the net PPP-based production of F6P and G3P. Full information on reaction schemes, atom transition specifications, and fluxes can be found in .
Paper: 13C Metabolic Flux Analysis Indicates Endothelial Cells Attenuate Metabolic Perturbations by Modulating TCA Activity. Bilal Moiz, et al. Metabolites. 2021 Apr;11(4):226. PMC8068087, F2
Pathway figure: Simplified metabolic flux map depicting net metabolic fluxes in untreated HUVECs
